MNXR149631: biochanin A,NADPH:oxygen oxidoreductase (2'-hydroxylating)

Reaction: biochanin A + 2 H(+) + O2 + NADPH = NADP(+) + 2'-hydroxybiochanin A + H2O
Mass and charge balanced.
EC numbers: 1.14.13.89 (Transferred entry: 1.14.14.90); 1.14.14.90 (isoflavone 2'-hydroxylase)

The same reaction in each source database:
- SABIO-RK 6137: H+ + NADPH + O2 + Biochanin A = H2O + NADP+ + 2'-Hydroxybiochanin A
- ModelSEED rxn04416 (biochanin A,NADPH:oxygen oxidoreductase (2'-hydroxylating); R06561): NADPH + O2 + H+ + Biochanin A = H2O + NADP + Dehydroferreirin
